Pipotiazine Drug Metabolism Action Pathway (PW145485)

Organism: Homo sapiens
Category: Drug Action

Compounds and other labels in the diagram
Pipotiazine